inosine 5'-phosphate degradation

Organisms with evidence: Glycine max
Source: PlantCyc 17.0

Identifier: PWY-5695
Pathway class: Purine Nucleotide Degradation
Part of: ureide biosynthesis
Expected taxonomic range: Fabaceae
References: PMID 11566360, 6960807

Summary:
In nitrogen-fixing plants, such as legumes, fixed nitrogen is converted to organic forms in the root nodules and transported to shoots via the xylem. There are two major organic forms of nitrogen in nitrogen transport, amide (such as asparagine and glutamine) and ureide (such as allantoin and allantoic acid). Temperate-region legumes, such as pea, are amide exporters. Legumes of tropical origin, such as soybean, kidney bean, and peanut, export nitrogen in the forms of ureides. Ureide biosynthesis starts with inosine monophosphate (IMP), a purine synthesized de-novo during nitrogen fixation by roots.

Steps:
1. IMP + H2O + NAD+ <=> XMP + NADH + H+ (EC 1.1.1.205; IMP-DEHYDROG-RXN)
   enzyme: IMP dehydrogenase [Glycine max], gene not recorded; located in plastid; evidence: PMID 11566360. Note: The cDNA encoding inosine monophosphate dehydrogenase (IMPDH) catalyzing the oxidation of inosine monophosphate (IMP) to xanthosine monophosphate (XMP) was isolated from nodules of Glycine max, recombinantly expressed in E. coli, and characterized. The cloned cDNA restored IMPDH activity in an E. coli mutant strain.
2. XMP + H2O => xanthosine + phosphate (EC 3.1.3.5; XMPXAN-RXN)
   no enzyme is linked to this step in the database
3. xanthosine + phosphate <=> xanthine + α-D-ribose-1-phosphate (EC 2.4.2.1; XANTHOSINEPHOSPHORY-RXN)
   no enzyme is linked to this step in the database
4. xanthine + NAD+ + H2O <=> urate + NADH + H+ (EC 1.17.1.4; RXN0-901)
   enzyme: xanthine dehydrogenase [Glycine max], gene not recorded; evidence: PMID 6960807
   enzyme: xanthine dehydrogenase [Arabidopsis thaliana], encoded by AT4G34890; inhibited by allopurinol, potassium cyanide, p-hydroxymercuribenzoate. Note: Arabidopsis has two xanthine dehydrogenase genes, AtXDH1 and AtXDH2 that are tandemly duplicated and highly homologous. Both genes are ubiquitously expressed, with AtXDH1 showing altered transcript level in response to aging, senescence, salt and cold stress, and ABA treatment. Both proteins contain a N-terminal domain for binding of two iron-sulfur clusters of the [2Fe-2S] type, followed by a FAD/NAD binding domain, and a C-terminal Moco binding domain. Heterologous expression and characterization of AtXDH1 indicated it is a strict dehydrogenase, not an oxidase. NAD+ but not molecular oxygen acted as the electron acceptor. The enzyme efficiently catalyzes the oxidation of both hypoxanthine and xanthine.
   enzyme: xanthine dehydrogenase [Arabidopsis thaliana], encoded by AT4G34890. Note: Arabidopsis has two xanthine dehydrogenase genes, AtXDH1 (At4G34890) and AtXDH2 (At4G34900) that are tandemly duplicated and highly homologous. Both genes are ubiquitously expressed, with AtXDH1 showing altered transcript level in response to aging, senescence, salt and cold stress, and ABA treatment. Both proteins contain a N-terminal domain for binding of two iron-sulfur clusters of the [2Fe-2S] type, followed by a FAD/NAD binding domain, and a C-terminal Moco binding domain. Heterologous expression and characterization of AtXDH1 indicated it is a strict dehydrogenase, not an oxidase. NAD+ but not molecular oxygen acted as the electron acceptor. The enzyme efficiently catalyzes the oxidation of both hypoxanthine and xanthine.

Genes (1): AT4G34890
